A drug group

Class:
Antineoplastic

This drug group is PI3K inhibitor.
KEGG drug group DG03139

Members:
D10560  Idelalisib (JAN/USAN/INN)  <US>
Copanlisib
D10867  Copanlisib (USAN/INN)
D10797  Copanlisib hydrochloride (USAN)
D10798  Copanlisib hydrochloride hydrate (JAN)
D11011  Alpelisib (JAN/USAN/INN)  <US>
Duvelisib
D10555  Duvelisib (USAN/INN)
D11658  Duvelisib hydrate (JAN)  <US>
Parsaclisib
D11437  Parsaclisib (USAN/INN)
D11506  Parsaclisib hydrochloride (JAN/USAN)
Umbralisib
D11322  Umbralisib (USAN/INN)
D11323  Umbralisib tosylate (USAN)
Leniolisib
D11158  Leniolisib (USAN/INN)
D11159  Leniolisib phosphate (JAN/USAN)  <US>
D11942  Inavolisib (USAN/INN)  <US>
Buparlisib
D10584  Buparlisib (USAN/INN)
D10609  Buparlisib hydrochloride (JAN/USAN)
Dactolisib
D10552  Dactolisib (USAN/INN)
D10616  Dactolisib tosylate (USAN)
Nemiralisib
D11267  Nemiralisib (USAN/INN)
D11354  Nemiralisib succinate (USAN)
Risovalisib
D12836  Risovalisib (INN)
D12837  Risovalisib mesilate hydrate (JAN)  <JP>
D10189  Pictilisib (USAN/INN)
D10543  Apitolisib (USAN/INN)
D10635  Gedatolisib (USAN/INN)
D10718  Omipalisib (USAN/INN)
D10924  Dezapelisib (USAN/INN)
D11440  Bimiralisib (USAN/INN)
D11501  Samotolisib (USAN)
D11774  Taselisib (USAN/INN)
D11896  Eganelisib (USAN)
D12009  Zandelisib (JAN/USAN/INN)
D12514  Amdizalisib (USAN/INN)
D13290  Tersolisib (USAN/INN)

Comment:
ATC code: L01EM
